Reaction: pppGp-his-tRNAs (MNXM1101875) + diphosphate (MNXM11) + AMP (MNXM728294) = GTP (MNXM1103553) + H(+) (MNXM1) + ATP (MNXM3) + p-his-tRNAS (MNXM727581)
Mass and charge balanced.
Compounds:
- pppGp-his-tRNAs (MNXM1101875; seedM:cpd28531), C15H19N5O23P5*2, charge -5, SMILES [*]OP(=O)([O-])O[C@H]1[C@@H](O)[C@H]([*])O[C@@H]1COP(=O)([O-])O[C@H]1[C@@H](O)[C@H](N2C=NC3=C2N=C(N)NC3=O)O[C@@H]1COP(=O)([O-])OP(=O)(O)OP(=O)([O-])[O-]
- diphosphate (MNXM11; chebi:33019), HO7P2, charge -3, SMILES [H]OP(=O)([O-])OP(=O)([O-])[O-]
- AMP (MNXM728294; chebi:456215), C10H12N5O7P, charge -2, SMILES NC1=NC=NC2=C1N=CN2[C@@H]1O[C@H](COP(=O)([O-])[O-])[C@@H](O)[C@H]1O
- GTP (MNXM1103553; chebi:37565), C10H12N5O14P3, charge -4, SMILES NC1=NC2=C(N=CN2[C@@H]2O[C@H](COP(=O)([O-])OP(=O)([O-])OP(=O)([O-])[O-])[C@@H](O)[C@H]2O)C(=O)N1
- H(+) (MNXM1; mnx:PROTON), H, charge 1, SMILES [H+]
- ATP (MNXM3; chebi:30616), C10H12N5O13P3, charge -4, SMILES NC1=NC=NC2=C1N=CN2[C@@H]1O[C@H](COP(=O)([O-])OP(=O)([O-])OP(=O)([O-])[O-])[C@@H](O)[C@H]1O
- p-his-tRNAS (MNXM727581; seedM:cpd28526), C5H7O10P2*2, charge -3, SMILES [*]OP(=O)([O-])O[C@H]1[C@@H](O)[C@H]([*])O[C@@H]1COP(=O)([O-])[O-]

The same reaction in each source database:
- ModelSEED: ATP + GTP + p-his-tRNAS = PPi + AMP + H+ + pppGp-his-tRNAs

Names: p-tRNAHis:GTP guanylyltransferase (ATP-hydrolysing); RXN-12502.c; Thg1 (ambiguous); Thg1p (ambiguous); histidine tRNA guanylyltransferase; tRNAHis guanylyltransferase; tRNA(His) guanylyltransferase
EC numbers: 2.7.7.79 (tRNA(His) guanylyltransferase)
Source identifiers: ModelSEED rxn22954
MetaNetX MNXR176435
